Generated from the BioCyc Pathway/Genome Database Rhodospirillum rubrum ATCC 11170 (SBML model, repository pnnl/Pathway_Controlled_Optimization)

Compartments: CCO-CYTOSOL

Species
- CO2: symbol CARBON__45__DIOXIDE_c; CHEBI:16526; cas 124-38-9; HMDB HMDB01967; PubChem 280; KEGG C00011
- hydrogencarbonate: symbol HCO3_c; CHEBI:17544; cas 71-52-3; HMDB HMDB00595; PubChem 769; KEGG C00288
- H+: symbol PROTON_c; CHEBI:15378; cas 12408-02-5; HMDB HMDB59597; PubChem 1038; KEGG C00080
- H2O: symbol WATER_c; CHEBI:15377; cas 7732-18-5; HMDB HMDB02111; PubChem 962; KEGG C00001

Reactions
1. RXN0-5224: hydrogencarbonate + H+ <=> CO2 + H2O
   EC 4.2.1.1, rhea 10751